Pathway: pyridoxine 5'-phosphate biosynthesis
Organism: Nautilia profundicola (strain ATCC BAA-1463 / DSM 18972 / AmH)

Class: Cofactor biosynthesis

Sub-pathway: pyridoxine 5'-phosphate from D-erythrose 4-phosphate
Step 5 of 5: Pyridoxine 5'-phosphate synthase, gene pdxJ (NAMH_1208), UniProt B9LAE4, EC 2.6.99.2
  3-amino-2-oxopropyl phosphate + 1-deoxy-D-xylulose 5-phosphate = pyridoxine 5'-phosphate + phosphate + 2 H2O + H(+) [RHEA:15265]
  Location: Cytoplasm
  Function: Catalyzes the complicated ring closure reaction between the two acyclic compounds 1-deoxy-D-xylulose-5-phosphate (DXP) and 3-amino-2-oxopropyl phosphate (1-amino-acetone-3-phosphate or AAP) to form pyridoxine 5'-phosphate (PNP) and inorganic phosphate.
  Evidence for the pathway: by sequence model
